Reaction: H+ + NADPH + Campest-4-en-3-one <-> NADP+ + 5alpha-Campestan-3-one (SABIO-RK)

Arabidopsis thaliana: cholestenone 5alpha-reductase (EC 1.3.1.22), DET2 (Q38944). Source: 5alpha-Reductase activity in Lycopersicon esculentum: cloning and functional characterization of LeDET2 and evidence of the presence of two isoenzymes (PMID 15993049).
  - Campest-4-en-3-one + H+ + NADPH => NADP+ + 5alpha-Campestan-3-one; tissue seedling
  values for mutant DET2-1 E204K, pH 7.4, 25.0 °C: Km(Campest-4-en-3-one) 2e-07 M
Solanum lycopersicum: cholestenone 5alpha-reductase (EC 1.3.1.22), DET2 (Q5K2N1). Source: 5alpha-Reductase activity in Lycopersicon esculentum: cloning and functional characterization of LeDET2 and evidence of the presence of two isoenzymes (PMID 15993049).
  - H+ + NADPH + Campest-4-en-3-one => NADP+ + 5alpha-Campestan-3-one; tissue leaf; rate law Michaelis-Menten; pH 7.4, 25 °C; concentration(NADPH) 0.001 M, Vmax 1.483e-12 ± 1e-13 mol s^-1 g^-1, Vmax 1.167e-11 ± 3.333e-12 mol s^-1 g^-1, Km(Campest-4-en-3-one) 4.23e-06 ± 1.5e-06 M, Km(Campest-4-en-3-one) 5.2e-08 ± 7e-09 M, concentration(Campest-4-en-3-one) 1e-08 to 1e-05 M
  - Campest-4-en-3-one + H+ + NADPH => NADP+ + 5alpha-Campestan-3-one; tissue leaf